A mathematical model

Component membrane
  values: V = -85.23 millivolt, R = 8314.47 joule per mole kelvin, T = 310 kelvin, F = 96485.3 coulomb per millimole, Cm = 0.185 microF, V_c = 0.016404 micrometre3
  i_Stim = {-52 if time >= 10 and time <= 11; otherwise 0}
  d(V)/dtime = (-1) / 1 * (i_K1 + i_to + i_Kr + i_Ks + i_CaL + i_NaK + i_Na + i_b_Na + i_NaCa + i_b_Ca + i_p_K + i_p_Ca + i_Stim)
Component reversal_potentials
  values: P_kna = 0.03
  E_Na = R * T / F * ln(Na_o / Na_i)
  E_K = R * T / F * ln(K_o / K_i)
  E_Ks = R * T / F * ln((K_o + P_kna * Na_o) / (K_i + P_kna * Na_i))
  E_Ca = 0.5 * R * T / F * ln(Ca_o / Ca_i)
Component inward_rectifier_potassium_current
  values: g_K1 = 5.405 nanoS per picoF
  alpha_K1 = 0.1 / (1 + exp(0.06 * (V - E_K - 200)))
  beta_K1 = (3 * exp(0.0002 * (V - E_K + 100)) + exp(0.1 * (V - E_K - 10))) / (1 + exp((-0.5) * (V - E_K)))
  xK1_inf = alpha_K1 / (alpha_K1 + beta_K1)
  i_K1 = g_K1 * xK1_inf * sqrt(K_o / 5.4) * (V - E_K)
Component rapid_time_dependent_potassium_current
  values: g_Kr = 0.153 nanoS per picoF
  i_Kr = g_Kr * sqrt(K_o / 5.4) * Xr1 * Xr2 * (V - E_K)
Component rapid_time_dependent_potassium_current_Xr1_gate
  values: Xr1 = 0.00621
  xr1_inf = 1 / (1 + exp((-26 - V) / 7))
  alpha_xr1 = 450 / (1 + exp((-45 - V) / 10))
  beta_xr1 = 6 / (1 + exp((V + 30) / 11.5))
  tau_xr1 = 1 * alpha_xr1 * beta_xr1
  d(Xr1)/dtime = (xr1_inf - Xr1) / tau_xr1
Component rapid_time_dependent_potassium_current_Xr2_gate
  values: Xr2 = 0.4712
  xr2_inf = 1 / (1 + exp((V + 88) / 24))
  alpha_xr2 = 3 / (1 + exp((-60 - V) / 20))
  beta_xr2 = 1.12 / (1 + exp((V - 60) / 20))
  tau_xr2 = 1 * alpha_xr2 * beta_xr2
  d(Xr2)/dtime = (xr2_inf - Xr2) / tau_xr2
Component slow_time_dependent_potassium_current
  values: g_Ks = 0.392 nanoS per picoF
  i_Ks = g_Ks * Xs^2 * (V - E_Ks)
Component slow_time_dependent_potassium_current_Xs_gate
  values: Xs = 0.0095
  xs_inf = 1 / (1 + exp((-5 - V) / 14))
  alpha_xs = 1400 / sqrt(1 + exp((5 - V) / 6))
  beta_xs = 1 / (1 + exp((V - 35) / 15))
  tau_xs = 1 * alpha_xs * beta_xs + 80
  d(Xs)/dtime = (xs_inf - Xs) / tau_xs
Component fast_sodium_current
  values: g_Na = 14.838 nanoS per picoF
  i_Na = g_Na * m^3 * h * j * (V - E_Na)
Component fast_sodium_current_m_gate
  values: m = 0.00172
  m_inf = 1 / (1 + exp((-56.86 - V) / 9.03))^2
  alpha_m = 1 / (1 + exp((-60 - V) / 5))
  beta_m = 0.1 / (1 + exp((V + 35) / 5)) + 0.1 / (1 + exp((V - 50) / 200))
  tau_m = 1 * alpha_m * beta_m
  d(m)/dtime = (m_inf - m) / tau_m
Component fast_sodium_current_h_gate
  values: h = 0.7444
  h_inf = 1 / (1 + exp((V + 71.55) / 7.43))^2
  alpha_h = {0.057 * exp((-(V + 80)) / 6.8) if V < -40; otherwise 0}
  beta_h = {2.7 * exp(0.079 * V) + 310000 * exp(0.3485 * V) if V < -40; otherwise 0.77 / (0.13 * (1 + exp((V + 10.66) / (-11.1))))}
  tau_h = 1 / (alpha_h + beta_h)
  d(h)/dtime = (h_inf - h) / tau_h
Component fast_sodium_current_j_gate
  values: j = 0.7045
  j_inf = 1 / (1 + exp((V + 71.55) / 7.43))^2
  alpha_j = {((-25428) * exp(0.2444 * V) - 6.948e-06 * exp((-0.04391) * V)) * (V + 37.78) / 1 / (1 + exp(0.311 * (V + 79.23))) if V < -40; otherwise 0}
  beta_j = {0.02424 * exp((-0.01052) * V) / (1 + exp((-0.1378) * (V + 40.14))) if V < -40; otherwise 0.6 * exp(0.057 * V) / (1 + exp((-0.1) * (V + 32)))}
  tau_j = 1 / (alpha_j + beta_j)
  d(j)/dtime = (j_inf - j) / tau_j
Component sodium_background_current
  values: g_bna = 0.00029 nanoS per picoF
  i_b_Na = g_bna * (V - E_Na)
Component L_type_Ca_current
  values: g_CaL = 3.98e-05 litre per farad second
  i_CaL = g_CaL * d * f * f2 * fCass * 4 * (V - 15) * F^2 / (R * T) * (0.25 * Ca_ss * exp(2 * (V - 15) * F / (R * T)) - Ca_o) / (exp(2 * (V - 15) * F / (R * T)) - 1)
Component L_type_Ca_current_d_gate
  values: d = 3.373e-05
  d_inf = 1 / (1 + exp((-8 - V) / 7.5))
  alpha_d = 1.4 / (1 + exp((-35 - V) / 13)) + 0.25
  beta_d = 1.4 / (1 + exp((V + 5) / 5))
  gamma_d = 1 / (1 + exp((50 - V) / 20))
  tau_d = 1 * alpha_d * beta_d + gamma_d
  d(d)/dtime = (d_inf - d) / tau_d
Component L_type_Ca_current_f_gate
  values: f = 0.7888
  f_inf = 1 / (1 + exp((V + 20) / 7))
  tau_f = 1102.5 * exp((-(V + 27)^2) / 225) + 200 / (1 + exp((13 - V) / 10)) + 180 / (1 + exp((V + 30) / 10)) + 20
  d(f)/dtime = (f_inf - f) / tau_f
Component L_type_Ca_current_f2_gate
  values: f2 = 0.9755
  f2_inf = 0.67 / (1 + exp((V + 35) / 7)) + 0.33
  tau_f2 = 562 * exp((-(V + 27)^2) / 240) + 31 / (1 + exp((25 - V) / 10)) + 80 / (1 + exp((V + 30) / 10))
  d(f2)/dtime = (f2_inf - f2) / tau_f2
Component L_type_Ca_current_fCass_gate
  values: fCass = 0.9953
  fCass_inf = 0.6 / (1 + (Ca_ss / 0.05)^2) + 0.4
  tau_fCass = 80 / (1 + (Ca_ss / 0.05)^2) + 2
  d(fCass)/dtime = (fCass_inf - fCass) / tau_fCass
Component calcium_background_current
  values: g_bca = 0.000592 nanoS per picoF
  i_b_Ca = g_bca * (V - E_Ca)
Component transient_outward_current
  values: g_to = 0.294 nanoS per picoF
  i_to = g_to * r * s * (V - E_K)
Component transient_outward_current_s_gate
  values: s = 0.999998
  s_inf = 1 / (1 + exp((V + 20) / 5))
  tau_s = 85 * exp((-(V + 45)^2) / 320) + 5 / (1 + exp((V - 20) / 5)) + 3
  d(s)/dtime = (s_inf - s) / tau_s
Component transient_outward_current_r_gate
  values: r = 2.42e-08
  r_inf = 1 / (1 + exp((20 - V) / 6))
  tau_r = 9.5 * exp((-(V + 40)^2) / 1800) + 0.8
  d(r)/dtime = (r_inf - r) / tau_r
Component sodium_potassium_pump_current
  values: P_NaK = 2.724 picoA per picoF, K_mk = 1 millimolar, K_mNa = 40 millimolar
  i_NaK = P_NaK * K_o / (K_o + K_mk) * Na_i / (Na_i + K_mNa) / (1 + 0.1245 * exp((-0.1) * V * F / (R * T)) + 0.0353 * exp((-V) * F / (R * T)))
Component sodium_calcium_exchanger_current
  values: K_NaCa = 1000 picoA per picoF, K_sat = 0.1, alpha = 2.5, gamma = 0.35, Km_Ca = 1.38 millimolar, Km_Nai = 87.5 millimolar
  i_NaCa = K_NaCa * (exp(gamma * V * F / (R * T)) * Na_i^3 * Ca_o - exp((gamma - 1) * V * F / (R * T)) * Na_o^3 * Ca_i * alpha) / ((Km_Nai^3 + Na_o^3) * (Km_Ca + Ca_o) * (1 + K_sat * exp((gamma - 1) * V * F / (R * T))))
Component calcium_pump_current
  values: g_pCa = 0.1238 picoA per picoF, K_pCa = 0.0005 millimolar
  i_p_Ca = g_pCa * Ca_i / (Ca_i + K_pCa)
Component potassium_pump_current
  values: g_pK = 0.0146 nanoS per picoF
  i_p_K = g_pK * (V - E_K) / (1 + exp((25 - V) / 5.98))
Component calcium_dynamics
  values: Ca_i = 0.000126 millimolar, Ca_o = 2 millimolar, Ca_SR = 3.64 millimolar, Ca_ss = 0.00036 millimolar, R_prime = 0.9073, k1_prime = 0.15 per millimolar2 per millisecond, k2_prime = 0.045 per millimolar per millisecond, k3 = 0.06 per millisecond, k4 = 0.005 per millisecond, EC = 1.5 millimolar, max_sr = 2.5, min_sr = 1, V_rel = 0.102 per millisecond, V_xfer = 0.0038 per millisecond, K_up = 0.00025 millimolar, V_leak = 0.00036 per millisecond, Vmax_up = 0.006375 millimolar per millisecond, Buf_c = 0.2 millimolar, K_buf_c = 0.001 millimolar, Buf_sr = 10 millimolar, K_buf_sr = 0.3 millimolar, Buf_ss = 0.4 millimolar, K_buf_ss = 0.00025 millimolar, V_sr = 0.001094 micrometre3, V_ss = 5.468e-05 micrometre3
  i_rel = V_rel * O * (Ca_SR - Ca_ss)
  i_up = Vmax_up / (1 + K_up^2 / Ca_i^2)
  i_leak = V_leak * (Ca_SR - Ca_i)
  i_xfer = V_xfer * (Ca_ss - Ca_i)
  O = k1 * Ca_ss^2 * R_prime / (k3 + k1 * Ca_ss^2)
  d(R_prime)/dtime = (-k2) * Ca_ss * R_prime + k4 * (1 - R_prime)
  k1 = k1_prime / kcasr
  k2 = k2_prime * kcasr
  kcasr = max_sr - (max_sr - min_sr) / (1 + (EC / Ca_SR)^2)
  Ca_i_bufc = 1 / (1 + Buf_c * K_buf_c / (Ca_i + K_buf_c)^2)
  Ca_sr_bufsr = 1 / (1 + Buf_sr * K_buf_sr / (Ca_SR + K_buf_sr)^2)
  Ca_ss_bufss = 1 / (1 + Buf_ss * K_buf_ss / (Ca_ss + K_buf_ss)^2)
  d(Ca_i)/dtime = Ca_i_bufc * ((i_leak - i_up) * V_sr / V_c + i_xfer - 1 * (i_b_Ca + i_p_Ca - 2 * i_NaCa) * Cm / (2 * 1 * V_c * F))
  d(Ca_SR)/dtime = Ca_sr_bufsr * (i_up - (i_rel + i_leak))
  d(Ca_ss)/dtime = Ca_ss_bufss * ((-1) * i_CaL * Cm / (2 * 1 * V_ss * F) + i_rel * V_sr / V_ss - i_xfer * V_c / V_ss)
Component sodium_dynamics
  values: Na_i = 8.604 millimolar, Na_o = 140 millimolar
  d(Na_i)/dtime = (-1) * (i_Na + i_b_Na + 3 * i_NaK + 3 * i_NaCa) / (1 * V_c * F) * Cm
Component potassium_dynamics
  values: K_i = 136.89 millimolar, K_o = 5.4 millimolar
  d(K_i)/dtime = (-1) * (i_K1 + i_to + i_Kr + i_Ks + i_p_K + i_Stim - 2 * i_NaK) / (1 * V_c * F) * Cm

This is Alternans and spiral breakup in a human ventricular tissue model (CellML model).

Publication: PMID 16565318

This is the EPICARDIAL CELL VARIANT of the model. This model was created by Penny Noble of Oxford University and is known to read in COR and PCEnv. A stimulus protocol has been added that allows the model to simulate multiple action potentials at 1Hz.
ABSTRACT: Ventricular fibrillation (VF) is one of the main causes of death in the Western world. According to one hypothesis, the chaotic excitation dynamics during VF are the result of dynamical instabilities in action potential duration (APD) the occurrence of which requires that the slope of the APD restitution curve exceeds 1. Other factors such as electrotonic coupling and cardiac memory also determine whether these instabilities can develop. In this paper we study the conditions for alternans and spiral breakup in human cardiac tissue. Therefore, we develop a new version of our human ventricular cell model, which is based on recent experimental measurements of human APD restitution and includes a more extensive description of intracellular calcium dynamics. We apply this model to study the conditions for electrical instability in single cells, for reentrant waves in a ring of cells, and for reentry in two-dimensional sheets of ventricular tissue. We show that an important determinant for the onset of instability is the recovery dynamics of the fast sodium current. Slower sodium current recovery leads to longer periods of spiral wave rotation and more gradual conduction velocity restitution, both of which suppress restitution-mediated instability. As a result, maximum restitution slopes considerably exceeding 1 (up to 1.5) may be necessary for electrical instability to occur. Although slopes necessary for the onset of instabilities found in our study exceed 1, they are within the range of experimentally measured slopes. Therefore, we conclude that steep APD restitution-mediated instability is a potential mechanism for VF in the human heart.
The original paper reference is cited below:
Alternans and spiral breakup in a human ventricular tissue model, K.H.W.J. ten Tusscher, A.V. Panfilov, Sep 2006, American Journal of Physiology, Heart and Circulatory Physiology, 291 3, H1088-1100. PubMed ID: 16565318